Organism: Acholeplasma laidlawii (strain PG-8A)

Sub-pathway: S-adenosyl-L-methionine from L-methionine
Step 1 of 1: S-adenosylmethionine synthase, gene metK (ACL_0328), UniProt A9NF20, EC 2.5.1.6
  L-methionine + ATP + H2O = S-adenosyl-L-methionine + phosphate + diphosphate [RHEA:21080]
  Cofactors: Mg(2+), K(+)
  Location: Cytoplasm
  Evidence for the pathway: by sequence model

Pathway: S-adenosyl-L-methionine biosynthesis (amino-acid biosynthesis) in Acholeplasma laidlawii (strain PG-8A).
